ETV3L (Homo sapiens): relations recorded in Comparative Toxicogenomics Database

ETV3L is affected by S-(1,2-dichlorovinyl)-L-cysteine [PMID 35811015]; benzo[a]pyrene [PMID 27901495]; bis(2-ethylhexyl) phthalate [PMID 31163220]; lipopolysaccharide [PMID 35811015]; urethane [PMID 28818685].